Pathway: geranyl diphosphate biosynthesis
Organism: Homo sapiens (Human)

Class: Isoprenoid biosynthesis

Sub-pathway: geranyl diphosphate from dimethylallyl diphosphate and isopentenyl diphosphate
Step 1 of 1: Farnesyl pyrophosphate synthase, gene FDPS, UniProt P14324, EC 2.5.1.10, 2.5.1.1
  isopentenyl diphosphate + dimethylallyl diphosphate = (2E)-geranyl diphosphate + diphosphate [RHEA:22408] PMID:16684881
  isopentenyl diphosphate + (2E)-geranyl diphosphate = (2E,6E)-farnesyl diphosphate + diphosphate [RHEA:19361] PMID:16684881
  Cofactors: Mg(2+)
  Regulation: Inactivated by interferon-induced RSAD2. This inactivation may result of disruption of lipid rafts at the plasma membrane, and thus have an antiviral effect since many enveloped viruses need lipid rafts to bud efficiently out of the cell.
  Location: Cytoplasm
  Function: Key enzyme in isoprenoid biosynthesis which catalyzes the formation of farnesyl diphosphate (FPP), a precursor for several classes of essential metabolites including sterols, dolichols, carotenoids, and ubiquinones. FPP also serves as substrate for protein farnesylation and geranylgeranylation. Catalyzes the sequential condensation of isopentenyl pyrophosphate with the allylic pyrophosphates, dimethylallyl pyrophosphate, and then with the resultant geranylpyrophosphate to the ultimate product farnesyl pyrophosphate.
Step 1 of 1: Geranylgeranyl pyrophosphate synthase, gene GGPS1, UniProt O95749, EC 2.5.1.-, 2.5.1.1, 2.5.1.29, 2.5.1.10
  isopentenyl diphosphate + dimethylallyl diphosphate = (2E)-geranyl diphosphate + diphosphate [RHEA:22408] PMID:16698791
  isopentenyl diphosphate + (2E)-geranyl diphosphate = (2E,6E)-farnesyl diphosphate + diphosphate [RHEA:19361] PMID:16698791
  isopentenyl diphosphate + (2E,6E)-farnesyl diphosphate = (2E,6E,10E)-geranylgeranyl diphosphate + diphosphate [RHEA:17653] PMID:16698791
  Cofactors: Mg(2+)
  Regulation: Subject to product inhibition by geranylgeranyl diphosphate.
  Location: Cytoplasm. Cytoplasm, perinuclear region. Cytoplasm, myofibril, sarcomere, Z line
